Dual incision reaction in GG-NER
Signed pathway graph from Reactome. Organism: Homo sapiens.

- incision complex for GG-NER activates or gives rise to (+) Incision complex  with 3'-incised damaged DNA
- ERCC5 is released or formed from Incision complex  with 3'-incised damaged DNA
- ERCC1:XPF complex is a complex of Incision complex  with 3'-incised damaged DNA
- XPC:HR23B complex is a complex of Incision complex  with 3'-incised damaged DNA
- TFIIH is a complex of Incision complex  with 3'-incised damaged DNA
- DDB2 is released or formed from Incision complex  with 3'-incised damaged DNA
- DDB1 is released or formed from Incision complex  with 3'-incised damaged DNA
- XPA is released or formed from Incision complex  with 3'-incised damaged DNA
- RPA heterotrimer is a complex of Incision complex  with 3'-incised damaged DNA

Genes (6): DDB1, DDB2, ERCC1, ERCC5, XPA, XPC